6-deoxy-5-ketomannitol 1-phosphate (cpd15854) in ModelSEED biochemistry

formula C6H11O8P, charge -2, mass 242.0

BiGG dkmp

Formed in:
- NADH + H+ + 6-deoxy-5-ketofructose 1-phosphate <=> NAD + 6-deoxy-5-ketomannitol 1-phosphate (rxn10493)
Consumed in:
- L-Aspartate4-semialdehyde + 6-deoxy-5-ketomannitol 1-phosphate <=> Glyceraldehyde3-phosphate + 3,7-dideoxy-D-threo-hepto-2-amino-6-ulosonate (rxn10495)